Ortholog: surface adhesion protein
KEGG ortholog K12549
Symbol: lapA

Functional classification:
KEGG Orthology (KO) > Not Included in Pathway or Brite > Unclassified: signaling and cellular processes > Cell motility

References:
Hinsa SM et al. Transition from reversible to irreversible attachment during biofilm formation by Pseudomonas fluorescens WCS365 requires an ABC transporter and a large secreted protein. Mol Microbiol 49:905-18 (2003) doi:10.1046/j.1365-2958.2003.03615.x
Boyd CD et al. Structural Features of the Pseudomonas fluorescens Biofilm Adhesin LapA Required for LapG-Dependent Cleavage, Biofilm Formation, and Cell Surface Localization. J Bacteriol 196:2775-2788 (2014) doi:10.1128/JB.01629-14
